SOX6 (SRY (sex determining region Y)-box 6)
Signalling relations curated in SPIKE. Organism: Homo sapiens.

Upstream: SOX10 activates (+) SOX6 by transcription regulation [Stolt 2006, PMID 17084361]
Interacts with: CTBP2 (IP) [PMID 16713569]; PER3 [PMID 17084361, 18703590]